Reaction: NADH + H(+) + 3-dehydroquinate = L-quinate + NAD(+)
Mass and charge balanced.
Compounds:
- NADH (MNXM10; chebi:57945), C21H27N7O14P2, charge -2, SMILES NC(=O)C1=CN([C@@H]2O[C@H](COP(=O)([O-])OP(=O)([O-])OC[C@H]3O[C@@H](N4C=NC5=C4N=CN=C5N)[C@H](O)[C@@H]3O)[C@@H](O)[C@H]2O)C=CC1
- H(+) (MNXM1; mnx:PROTON), H, charge 1, SMILES [H+]
- 3-dehydroquinate (MNXM736874; chebi:32364), C7H9O6, charge -1, SMILES O=C1C[C@@](O)(C(=O)[O-])C[C@@H](O)[C@@H]1O
- L-quinate (MNXM736788; chebi:29751), C7H11O6, charge -1, SMILES O=C([O-])[C@]1(O)C[C@@H](O)[C@@H](O)[C@H](O)C1
- NAD(+) (MNXM8; chebi:57540), C21H26N7O14P2, charge -1, SMILES NC(=O)C1=CC=C[N+]([C@@H]2O[C@H](COP(=O)([O-])OP(=O)([O-])OC[C@H]3O[C@@H](N4C=NC5=C4N=CN=C5N)[C@H](O)[C@@H]3O)[C@@H](O)[C@H]2O)=C1

The same reaction in each source database:
- BiGG: 3-Dehydroquinate + 2 H+ + Nicotinamide adenine dinucleotide - reduced = Nicotinamide adenine dinucleotide + Quinate
- KEGG: Quinate + NAD+ <=> 3-Dehydroquinate + NADH + H+
- MetaCyc: L-quinate + NAD+ => 3-dehydroquinate + NADH + H+
- Rhea: L-quinate + NAD(+) = 3-dehydroquinate + NADH + H(+)
- SABIO-RK: NAD+ + (-)-Quinate = NADH + H+ + (-)-3-Dehydroquinate
- SABIO-RK: NAD+ + Quinate = NADH + H+ + 3-Dehydroquinate
- ModelSEED: NAD + Quinate = NADH + H+ + 5-Dehydroquinate
- VMH: Nicotinamide adenine dinucleotide + Quinate => h + Nicotinamide adenine dinucleotide - reduced + 3-Dehydroquinate

Names: Quinate dehydrogenase; L-quinate:NAD+ 3-oxidoreductase; quinate:NAD+ 5-oxidoreductase; Quinate:NAD+ 5-oxidoreductase; R01872; quinate 5-dehydrogenase; quinate dehydrogenase; quinate:NAD oxidoreductase; quinic dehydrogenase; hydroxycyclohexanecarboxylate dehydrogenase; quinate/shikimate dehydrogenase (NAD(+)); quinate/shikimate dehydrogenase [NAD(P)(+)]
EC numbers: 1.1.1.166 (hydroxycyclohexanecarboxylate dehydrogenase); 1.1.1.24 (quinate/shikimate dehydrogenase (NAD(+))); 1.1.1.282 (quinate/shikimate dehydrogenase [NAD(P)(+)])
Source identifiers: BiGG QUINDH, KEGG R01872, MetaCyc RXN-20483, Rhea 22364, SABIO-RK 12025, SABIO-RK 1936, ModelSEED rxn01363, VMH QUI5OR
MetaNetX MNXR146204
